Pathway figure: TLR-4 Signaling vs. Immune Checkpoints, miRNAs Molecules, Cancer Stem Cells, and Wingless-Signaling Interplay in Glioblastoma Multiforme—Future Perspectives
Paper: TLR-4 Signaling vs. Immune Checkpoints, miRNAs Molecules, Cancer Stem Cells, and Wingless-Signaling Interplay in Glioblastoma Multiforme—Future Perspectives. Jakub Litak, et al. Int J Mol Sci. 2020 May;21(9):3114. PMC7247696, F2
Possible Homo sapiens genes, matched automatically to the figure's text: TBK1, RBBP5, DKK3

Caption: Potential targets for future immunotherapy concerning TLR-4 signaling in glioblastoma multiforme: Complex of miRNA molecules inhibiting TLR-4 signaling on different stages, programmed death ligand-1 (PD-1L) overexpression stimulated by TLR downsignaling, indirect retinoblastoma binding protein 5 (RBBP5) inhibition by TBK-1 phosphorylation resulting in antineoplastic activity, interplay between TLR-4 and Dickkopf-related protein 3 (DKK-3) inhibition, Wnt pathway signaling restriction, claudin-5 level reduction, and caspase-9 elevation and caspase-3 decrease as a pro-oncogenic cascade after TLR-4 activation.
